Phosphatidylethanolamine Biosynthesis PE(9D5/9M5) (SMP0030366, PW031248)

Organism: Homo sapiens
Category: Metabolite Pathway / Metabolic

Summary
Phosphatidylethanolamines (PE) are a class of phospholipids that incorporate a phosphoric acid headgroup into a diacylglycerol backbone. They are the second most abundant phospholipid in eukaryotic cell membranes, and contrary to phosphatidylcholine, it is concentrated with phosphatidylserine in the cell membrane's inner leaflet. In Homo sapiens, there exist two phosphatidylethanolamine biosynthesis pathways. In the visualization, all enzymes that are dark green in colour are membrane-localized. The first pathway synthesizes phosphatidylethanolamine from ethanolamine via the Kennedy pathway. First, the cytosol-localized enzyme choline/ethanolamine kinase catalyzes the conversion of choline into phosphocholine. Second, choline-phosphate cytidylyltransferase, localized to the endoplasmic reticulum membrane, catalyzes the conversion of phosphocholine to CDP-choline. Last, choline/ethanolaminephosphotransferase catalyzes phosphatidylcholine biosynthesis from CDP-choline. It requires either magnesium or manganese ions as cofactors. Phosphatidylethanolamine is also synthesized from phosphatidylserine at the mitochondrial inner membrane by phosphatidylserine decarboxylase. Phosphatidylserine, itself, is synthesized using a base-exchange reaction with phosphatidylcholine. This reaction is catalyzed by phosphatidylserine synthase which is located in the endoplasmic reticulum membrane.

Proteins
Phosphatidylserine synthase 1 (PTDSS1, P48651); Phosphatidylserine decarboxylase proenzyme (PISD, Q9UG56); Ethanolamine-phosphate cytidylyltransferase (PCYT2, Q99447); Choline/ethanolaminephosphotransferase 1 (CEPT1, Q9Y6K0); Choline kinase alpha (CHKA, P35790)

Metabolites
Adenosine diphosphate; Adenosine triphosphate; CDP-Ethanolamine; Carbon dioxide; Choline; Cytidine monophosphate; Cytidine triphosphate; DG(9D5/9M5/0:0); Ethanolamine; Hydrogen Ion; L-Serine; O-Phosphoethanolamine; PC(9D5/9M5); PE(9D5/9M5); PS(9D5/9M5); Pyrophosphate

Steps
1. L-Serine + PC(9D5/9M5) => Choline + PS(9D5/9M5); catalyst: Phosphatidylserine synthase 1 (PTDSS1); EC 2.7.8.-
2. PS(9D5/9M5) => PE(9D5/9M5) + Carbon dioxide; catalyst: Phosphatidylserine decarboxylase proenzyme (PISD)
3. Ethanolamine + Adenosine triphosphate => Adenosine diphosphate + Hydrogen Ion + O-Phosphoethanolamine; catalyst: Choline kinase alpha (CHKA); EC 2.7.1.82
4. Cytidine triphosphate + O-Phosphoethanolamine => CDP-Ethanolamine + Pyrophosphate; catalyst: Ethanolamine-phosphate cytidylyltransferase (PCYT2); EC 2.7.7.14
5. CDP-Ethanolamine + DG(9D5/9M5/0:0) => Cytidine monophosphate + PE(9D5/9M5); catalyst: Choline/ethanolaminephosphotransferase 1 (CEPT1)

Linked pathways
Phosphatidylcholine Biosynthesis via PC(9D5/9M5)

References
PMID 22791820, PMID 10893425, PMID 19915674, PMID 1618328, PMID 16554811, PMID 15489334, PMID 9083101, PMID 14702039